EC 2.7.1.165, glycerate 2-kinase (SABIO-RK enzyme)
Other names: ATP:(R)-glycerate 2-phosphotransferase; D-glycerate-2-kinase; glycerate kinase (2-phosphoglycerate forming)
Class: Transferases > Transferring phosphorous-containing groups > Phosphotransferases with an alcohol group as acceptor

Reactions measured:
- ATP + D-Glycerate <-> 2-Phospho-D-glycerate + ADP